Reaction: UDP + a beta-D-Gal-(1->3)-beta-D-GlcNAc-(1->3)-beta-D-Gal-(1->4)-beta-D-Glc-(1<->1')-Cer(d18:1(4E)) = a beta-D-GlcNAc-(1->3)-beta-D-Gal-(1->4)-beta-D-Glc-(1<->1)-Cer(d18:1(4E)) + UDP-alpha-D-galactose
Not balanced or not checked.
Compounds:
- UDP (MNXM1102128; chebi:58223), C9H11N2O12P2, charge -3, SMILES O=C1C=CN([C@@H]2O[C@H](COP(=O)([O-])OP(=O)([O-])[O-])[C@@H](O)[C@H]2O)C(=O)N1
- a beta-D-Gal-(1->3)-beta-D-GlcNAc-(1->3)-beta-D-Gal-(1->4)-beta-D-Glc-(1<->1')-Cer(d18:1(4E)) (MNXM1103929; chebi:17292), C45H79N2O23*, charge 0, SMILES [*]C(=O)N[C@@H](CO[C@@H]1O[C@H](CO)[C@@H](O[C@@H]2O[C@H](CO)[C@H](O)[C@H](O[C@@H]3O[C@H](CO)[C@@H](O)[C@H](O[C@@H]4O[C@H](CO)[C@H](O)[C@H](O)[C@H]4O)[C@H]3NC(C)=O)[C@H]2O)[C@H](O)[C@H]1O)[C@H](O)/C=C/CCCCCCCCCCCCC
- a beta-D-GlcNAc-(1->3)-beta-D-Gal-(1->4)-beta-D-Glc-(1<->1)-Cer(d18:1(4E)) (MNXM1104053; chebi:17103), C39H69N2O18*, charge 0, SMILES [*]C(=O)N[C@@H](CO[C@@H]1O[C@H](CO)[C@@H](O[C@@H]2O[C@H](CO)[C@H](O)[C@H](O[C@@H]3O[C@H](CO)[C@@H](O)[C@H](O)[C@H]3NC(C)=O)[C@H]2O)[C@H](O)[C@H]1O)[C@H](O)/C=C/CCCCCCCCCCCCC
- UDP-alpha-D-galactose (MNXM1104754; chebi:66914), C15H22N2O17P2, charge -2, SMILES O=C1C=CN([C@@H]2O[C@H](COP(=O)([O-])OP(=O)([O-])O[C@H]3O[C@H](CO)[C@H](O)[C@H](O)[C@H]3O)[C@@H](O)[C@H]2O)C(=O)N1

The same reaction in each source database:
- KEGG: UDP-alpha-D-galactose + N-Acetyl-beta-D-glucosaminyl-(1->3)-beta-D-galactosyl-(1->4)-beta-D-glucosyl-(1<->1)-ceramide <=> UDP + 1,3-beta-D-Galactosyl-N-acetyl-D-glucosaminyl-1,3-beta-D-galactosyl-1,4-D-glucosylceramide
- MetaCyc: UDP-alpha-D-galactose + a lactotriaosylceramide => a lactotetraosylceramide + UDP + H+
- Rhea: a beta-D-GlcNAc-(1->3)-beta-D-Gal-(1->4)-beta-D-Glc-(1<->1)-Cer(d18:1(4E)) + UDP-alpha-D-galactose = a beta-D-Gal-(1->3)-beta-D-GlcNAc-(1->3)-beta-D-Gal-(1->4)-beta-D-Glc-(1<->1')-Cer(d18:1(4E)) + UDP + H(+)

Names: UDPgalactose:N-acetyl-D-glucosaminyl-1,3-D-galactosyl-1,4-D-glucosylceramide beta-D-galactosyltransferase; N-acetyl-beta-D-glucosaminide beta-(1,3)-galactosyltransferase
EC numbers: 2.4.1.86 (N-acetyl-beta-D-glucosaminide beta-(1,3)-galactosyltransferase)
Source identifiers: KEGG R04610, MetaCyc 2.4.1.86-RXN, Rhea 16045
MetaNetX MNXR190179
